MNXR180101: TR_met316_c_p

Reaction: terephthalate (MNXM2734) [side 1] = terephthalate (MNXM2734) [side 2]
Mass and charge balanced. Transport between compartments.
Compounds:
- terephthalate (MNXM2734; chebi:30043), C8H4O4, charge -2, SMILES O=C([O-])C1=CC=C(C(=O)[O-])C=C1

The same reaction in each source database:
- ModelSEED rxn32096 (TR_met316_c_p): Terephthalate [inside] = Terephthalate [outside]
- ModelSEED rxn32101 (TR_met316_c_m): Terephthalate [inside] = Terephthalate [outside]
